Left side:
- (3R)-3-hydroxydecanoyl-CoA [(R)-3-hydroxydecanoyl-CoA(4−)]: CHEBI:74272; formula C31H50N7O18P3S, charge -4; SMILES CCCCCCC[C@@H](O)CC(=O)SCCNC(=O)CCNC(=O)[C@H](O)C(C)(C)COP(=O)([O-])OP(=O)([O-])OC[C@H]1O[C@@H](n2cnc3c(N)ncnc32)[C@H](O)[C@@H]1OP(=O)([O-])[O-]
- NAD(+) [NAD(1−)]: CHEBI:57540; formula C21H26N7O14P2, charge -1; SMILES NC(=O)c1ccc[n+]([C@@H]2O[C@H](COP(=O)([O-])OP(=O)([O-])OC[C@H]3O[C@@H](n4cnc5c(N)ncnc54)[C@H](O)[C@@H]3O)[C@@H](O)[C@H]2O)c1
Right side:
- 3-oxodecanoyl-CoA [3-oxodecanoyl-CoA(4−)]: CHEBI:62548; formula C31H48N7O18P3S, charge -4; SMILES CCCCCCCC(=O)CC(=O)SCCNC(=O)CCNC(=O)[C@H](O)C(C)(C)COP(=O)([O-])OP(=O)([O-])OC[C@H]1O[C@@H](n2cnc3c(N)ncnc32)[C@H](O)[C@@H]1OP(=O)([O-])[O-]
- NADH [NADH(2−)]: CHEBI:57945; formula C21H27N7O14P2, charge -2; SMILES NC(=O)C1=CN([C@@H]2O[C@H](COP(=O)([O-])OP(=O)([O-])OC[C@H]3O[C@@H](n4cnc5c(N)ncnc54)[C@H](O)[C@@H]3O)[C@@H](O)[C@H]2O)C=CC1
- H(+) [hydron]: CHEBI:15378; formula H, charge 1; SMILES [H+]
Reaction SMILES (left to right): CCCCCCC[C@@H](O)CC(=O)SCCNC(=O)CCNC(=O)[C@H](O)C(C)(C)COP(=O)([O-])OP(=O)([O-])OC[C@H]1O[C@@H](N2C=NC3=C2N=CN=C3N)[C@H](O)[C@@H]1OP(=O)([O-])[O-].NC(=O)C1=CC=C[N+]([C@@H]2O[C@H](COP(=O)([O-])OP(=O)([O-])OC[C@H]3O[C@@H](N4C=NC5=C4N=CN=C5N)[C@H](O)[C@@H]3O)[C@@H](O)[C@H]2O)=C1>>CCCCCCCC(=O)CC(=O)SCCNC(=O)CCNC(=O)[C@H](O)C(C)(C)COP(=O)([O-])OP(=O)([O-])OC[C@H]1O[C@@H](N2C=NC3=C2N=CN=C3N)[C@H](O)[C@@H]1OP(=O)([O-])[O-].NC(=O)C1=CN([C@@H]2O[C@H](COP(=O)([O-])OP(=O)([O-])OC[C@H]3O[C@@H](N4C=NC5=C4N=CN=C5N)[C@H](O)[C@@H]3O)[C@@H](O)[C@H]2O)C=CC1.[H+]
Status: approved, chemically balanced.

Enzymes curated in Swiss-Prot (4 proteins, 4 organisms):
- Homo sapiens (Human): HSD17B4, Peroxisomal multifunctional enzyme type 2 (P51659; physiological direction left-to-right; experimental; PMID:10671535)
- Mycobacterium tuberculosis (strain ATCC 25618 / H37Rv): fabG4, 3-oxoacyl-[acyl-carrier-protein] reductase [NADH] (I6Y778; experimental; PMID:19685079)
- Mus musculus (Mouse): Hsd17b4, Peroxisomal multifunctional enzyme type 2 (P51660; physiological direction left-to-right; by similarity)
- Rattus norvegicus (Rat): Hsd17b4, Peroxisomal multifunctional enzyme type 2 (P97852; physiological direction left-to-right; by similarity)

Literature: PMID:19685079, PMID:10671535

These participants make up RHEA:45832: (3R)-3-hydroxydecanoyl-CoA + NAD(+) = 3-oxodecanoyl-CoA + NADH + H(+)
Gene Ontology function: GO:0106386 (3R)-3-hydroxyacyl-CoA dehydrogenase (NAD+) activity
Specific form of: a medium-chain (3R)-hydroxyacyl-CoA + NAD(+) = a medium-chain 3-oxoacyl-CoA + NADH + H(+) (RHEA:78875)
